Organism: Homo sapiens

Regulation collected from pathway and interaction resources:
Binding partners, no direction known: MSH2+MSH6 [SPIKE; PMID 16612326]

Intercellular roles and location: intracellular

Target: MLH1+PMS2
Identifier: complex of P40692_P54278